Reaction: propanoyl-CoA + H(+) + sulfite = 3-sulfinopropanoyl-CoA + H2O
Mass and charge balanced.
Compounds:
- propanoyl-CoA (MNXM1364266; chebi:57392), C24H36N7O17P3S, charge -4, SMILES CCC(=O)SCCNC(=O)CCNC(=O)[C@H](O)C(C)(C)COP(=O)([O-])OP(=O)([O-])OC[C@H]1O[C@@H](N2C=NC3=C2N=CN=C3N)[C@H](O)[C@@H]1OP(=O)([O-])[O-]
- H(+) (MNXM1; mnx:PROTON), H, charge 1, SMILES [H+]
- sulfite (MNXM726339; chebi:17359), O3S, charge -2, SMILES O=S([O-])[O-]
- 3-sulfinopropanoyl-CoA (MNXM146109; chebi:78349), C24H35N7O19P3S2, charge -5, SMILES CC(C)(COP(=O)([O-])OP(=O)([O-])OC[C@H]1O[C@@H](N2C=NC3=C2N=CN=C3N)[C@H](O)[C@@H]1OP(=O)([O-])[O-])[C@@H](O)C(=O)NCCC(=O)NCCSC(=O)CCS(=O)[O-]
- H2O (WATER; mnx:WATER), H2O, charge 0, SMILES [H]O[H]

The same reaction in each source database:
- KEGG: 3-Sulfinopropanoyl-CoA + H2O <=> Propanoyl-CoA + Sulfite
- MetaCyc: 3-sulfinopropanoyl-CoA + H2O => propanoyl-CoA + sulfite + H+
- Rhea: 3-sulfinopropanoyl-CoA + H2O = propanoyl-CoA + sulfite + H(+)
- ModelSEED: H2O + 3-sulfinopropanoyl-CoA = Sulfite + Propionyl-CoA

Names: 3-sulfinopropanoyl-CoA sulfinohydrolase; 3-sulfinopropanoyl-CoA desulfinase
EC numbers: 3.13.1.4 (3-sulfinopropanoyl-CoA desulfinase)
Source identifiers: KEGG R10974, MetaCyc RXN-15362, Rhea 41624, ModelSEED rxn44108
MetaNetX MNXR114280
